EC 7.4.2.6: ABC-type oligopeptide transporter (BRENDA) (part 2 of 2)
Reaction: ATP + H2O + oligopeptide-[oligopeptide-binding protein][side 1] = ADP + phosphate + oligopeptide[side 2] + [oligopeptide-binding protein][side 1]

Expression:
- down-regulated (transcription of bldKB-g is significantly reduced in the DELTAadpA mutant strain compared with the wild-type strain); Streptomyces coelicolor, Streptomyces griseus [Akanuma 2011]
- up-regulated (CgOpt1 expression is induced by iodoacetic acid. Iodoacetic acid enhances spore formation and causes changes in colony morphology in the wild-type strain, but has no effect on spore formation or colony morphology of the cgopt1-silenced mutants); Colletotrichum aeschynomenes [BRENDA reference 711605]
- up-regulated (enzyme expression is upregulated in abscesses and iron-restricted culture medium); Staphylococcus aureus [Ding 2012]

Localisation:
- cell surface; Ligilactobacillus salivarius [Wang 2015]
- cell surface (more than 80% of the surface-localised ATPase activity of Mycoplasma hominis is derived from OppA, implicating that OppA is the main ATPase on the surface of mycoplasma cells); Mycoplasma hominis [Hopfe 2008]
- cell surface (substrate binding protein OppA of the permease complex); Mycoplasma hominis [Hopfe 2004]
- membrane; Streptomyces clavuligerus, Mycoplasma hominis [Lorenzana 2004, Hopfe 2008]
- membrane (OppB and OppC are highly hydrophobic, integral membrane proteins. Each of these two proteins spans the membrane six times, with the N-terminus and the C-terminus both being located at the cytoplasmic face of the membrane); Salmonella enterica subsp. enterica serovar Typhimurium [Pearce 1992]
- membrane (OppB, OppC and OppD are membrane-associated proteins); Salmonella enterica subsp. enterica serovar Typhimurium [Hiles 1987]
- membrane (OppF, a component of the oligopeptide permease is a peripheral membrane protein located on the cytoplasmic side of the inner membrane); Salmonella enterica subsp. enterica serovar Typhimurium [Gallagher 1989]
- membrane (associated); Streptococcus sp., Xanthomonas axonopodis [Wang 2005, Balan 2008]
- membrane (enzymes form membrane-spanning tunnels); Bacillus subtilis [Levdikov 2004]
- membrane (the extracytoplasmic lipid-anchored substrate-binding protein, or receptor, OppA delivers peptides to an integral membrane complex OppBCDF, or translocator, where, on ATP binding and hydrolysis, translocation across the membrane takes place); Lactococcus lactis [Doeven 2008]
- periplasm; Thermotoga maritima [Yoon 2016]
- plasma membrane; Medicago truncatula [Castro-Rodriguez 2021]
- plasma membrane (integral); Dicentrarchus labrax [Sangaletti 2009]
- soluble; Xanthomonas axonopodis [Moutran 2004]

Source tissue:
- growth and virulence assessment in mice; Mycobacterium tuberculosis [Flores-Valdez 2009]
- no expression of OPTs in in the root epidermis or root hair cells; Arabidopsis thaliana [Pike 2009]
- digestive tract (PepT1 is expressed in the epithelium throughout the digestive system except the esophagus and sphincter regions); Gadus morhua [Amberg 2008]
- epithelium; Gadus morhua [Amberg 2008]
- hindgut; Gadus morhua [Amberg 2008]
- intestine; Dicentrarchus labrax [Sangaletti 2009]
- larva (expression of PepT1 increases during development when the larvae are feeded with zooplankton instead of rotifers); Gadus morhua [Amberg 2008]
- midgut; Gadus morhua [Amberg 2008]
- mycelium; Streptomyces clavuligerus [Lorenzana 2004]
- mycelium (low expression level); Colletotrichum aeschynomenes [BRENDA reference 711605]
- root nodule (expressed in pericycle and cortex cells of the root nodules); Medicago truncatula [Castro-Rodriguez 2021]

Post-translational modification:
- OppA is complexed with proline-rich endogenous peptides, MALDI tandem mass spectrometry peptide analysis, overview; Lactococcus lactis [Berntsson 2009]
- lipoprotein (AppA has a lipid-modified, membrane-anchored extracellular protein binding domain which served as a receptor for the oligopeptide translocation system); Bacillus subtilis [Levdikov 2004]
- lipoprotein the deduced amino acid sequence suggests that all five OppA homologues are lipoproteins; Borreliella burgdorferi [Bono 1998]

Variants:
- Escherichia coli K12 mutants defective in the expression of OppA exhibit reduced sensitivity to aminoglycosides due to altered permeability of the cell envelope. Strain SS5013, selected for triornithine resistance or with a deletion of the complete opp operon, is defective in uptake of tri- and tetra-peptides but does not show resistance to aminoglycosides; Escherichia coli K-12 [Nakamatsu 2007]
- OppA and OppBCDF are labeled with fluorescent probes, reconstituted into giant unilamellar vesicles, and the receptor-translocator interactions are investigated by fluorescence correlation spectroscopy, lateral mobility of OppA is reduced in OppBCDF-containing giant unilamellar vesicles distinguishing ligand-bound from ligand-free OppA, overview; Lactococcus lactis [Doeven 2008]
- OppA, exchange of P-loop motif GKDSSGKS to THASSSAH, no ATP-binding observed, decrease in ATP hydrolysis to 6% of wild-type; Mycoplasma hominis [Hopfe 2004]
- construction of a hly-oppA knockout mutant of Vibrio furnissii, VFYKW1, by the allelic exchange method, the hly-oppA knockout mutant causes less mortality than the wild-type strain when it was inoculated into BALB/c mice, morphology and biofilm production of the hly-oppA knockout mutant, overview; Vibrio furnissii [Wu 2007]
- construction of a strain A-20 isogenic oppA null mutant strain showing decreased expression of genes speB, speX, and rofA, and increased transcription of genes speF, sagA, pel, and dppA, expression of genes emm, sda, speJ, speG, rgg, and csrR are unaffected, the oppA mutant causes less mortality and tissue damage compared to the wild-type strain A-20 in mice, expression analysis, overview; Streptococcus sp. [Wang 2005]
- construction of an oppA knockout mutant by homologous recombination, the mutant strain produced more abundant biofilm than the wild-type strain in brain-heart infusion medium, while both strains do not produce a biofilm at all in minimal medium, the phenotype can be restored by expression of oppA ORF plus promoter, overview; Vibrio fluvialis [Lee 2004]
- construction of cgopt1-silenced mutants by RNAi-mediated silencing, that produce less spores, have reduced pigmentation, and are less pathogenic to plants than the wild-type strain, phenotype, overview; Colletotrichum aeschynomenes [BRENDA reference 711605]
- construction of diverse mutant strains modified in the ami genes, an increased number of oligopeptide binding proteins increases the bacterial transformation rate, overview; Streptococcus thermophilus [Gardan 2009]
- construction of opp deletion mutants; Staphylococcus aureus [Hiron 2007]
- disruption mutants for oppA1, oppA2 and oppB, together with leuB background, leuB oppA2 and leuB oppB mutants only grow on leucine-containing dipeptides, leuB oppA1 mutants also grow on peptide Leu-Leu-Leu. All mutants colonize and survive in nematodes similarly to wild-type; Xenorhabdus nematophila [Orchard 2004]
- generation of disruption mutants of the genes oppA1 or oppA2, the mutant show differing oligopeptide binding and translocation specificity, overview; Streptomyces clavuligerus [Lorenzana 2004]
- generation of mutant DELTAbldKB-g strain by deleting the entire 1614-bp bldKB-g-coding sequence, phenotype, overview; Streptomyces coelicolor, Streptomyces griseus [Akanuma 2011]
- identification of mutant strains carrying mini-Tn10 insertions in the oligopeptide permease operon, mutations impair expression of PlcR, a pleiotropic regulator of virulence factors, and cause a deficient haemolytic phenotype. Sporulation of mutants is drastically reduced in LB medium, but normal in sporulation specific medium. In vitro disruption of oppB gene reproduces effect of mini-Tn10 insertions; Bacillus thuringiensis [Gominet 2001]
- isolation of an OPT2 mutant that is sensitive to rapamycin, Zn2+, and bleomycin, in contrast to the wild-type enzyme, overview. An opt2 deletion mutant is defective in vacuole morphology, partial drug resistance is restored by expression of wild-type OPT2, phenotype, overview; Saccharomyces cerevisiae [Aouida 2009]
- mutagenesis of the permease encoded by the Rv1283c-Rv1280c genes in Mtb 1254, Rv1283c-Rv1280c genes are deleted, generation of an Opp loss of function mutant, phenotype. Disruption of the opp locus; Mycobacterium tuberculosis [Flores-Valdez 2009]
- opp3 mutant strains show a delayed clotting of milk after casein proteolysis, aur and sspB transcripts are reduced in the opp3 mutant, extracellular protease gene expression analysis of the mutant strain, phenotype, overview; Staphylococcus aureus [Borezee-Durant 2009]
- D449N (OppA mutant, able to grow in presence of 0.02 mg/ml of the toxic tripeptide bialaphos, reduced sporulation rate); Bacillus subtilis [Solomon 2003]
- E239K (OppA mutant, able to grow in presence of 0.32 mg/ml of the toxic tripeptide bialaphos, drastically reduced sporulation rate); Bacillus subtilis [Solomon 2003]
- E259K (OppA mutant, able to grow in presence of 0.16 mg/ml of the toxic tripeptide bialaphos); Bacillus subtilis [Solomon 2003]
- G299E (OppA mutant, able to grow in presence of 0.16 mg/ml of the toxic tripeptide bialaphos, reduced sporulation rate); Bacillus subtilis [Solomon 2003]
- G337R (OppA mutant, able to grow in presence of 0.01 mg/ml of the toxic tripeptide bialaphos, increased sporulation rate); Bacillus subtilis [Solomon 2003]
- G466E (OppA mutant, able to grow in presence of 0.02 mg/ml of the toxic tripeptide bialaphos, reduced sporulation rate); Bacillus subtilis [Solomon 2003]
- I602C (OppA mutant, comparison to the wild-type enzyme in reconstitution in the membrane, substrate binding, and catalysis); Lactococcus lactis [Doeven 2008]
- K875R (Oppa, decrease in ATPhydrolysis to 15% of wild-tpe); Mycoplasma hominis [Hopfe 2004]
- R443H (OppA mutant, able to grow in presence of 0.16 mg/ml of the toxic tripeptide bialaphos, drastically reduced sporulation rate); Bacillus subtilis [Solomon 2003]
- V57P/W551P (the mutant essentially shows similar peptide-binding affinity compared to the wild type enzyme); Thermotoga maritima [Yoon 2016]

Subunits:
- ATP-binding cassette transporter; Salmonella enterica subsp. enterica serovar Typhimurium [Pearce 1992]
- OppB and OppC are responsible for mediating passage of peptides across the cytoplasmic membrane; Salmonella enterica subsp. enterica serovar Typhimurium [Pearce 1992]
- circular dichroism spectrum of the soluble refolded recombinant OppA and secondary structure of the recombinant protein, overview; Xanthomonas axonopodis [Balan 2008]
- domain organization of AppA and OppA, overview, AppA has a lipid-modified, membrane-anchored extracellular protein binding domain which served as a receptor for the oligopeptide translocation system; Bacillus subtilis [Levdikov 2004]
- five proteins OppA, OppB, OppC, OppD and OppF are required for Opp function; Salmonella enterica subsp. enterica serovar Typhimurium [Hiles 1987, Pearce 1992]
- the Borrelia burgdorferi oligopeptide permease contains five different substrate binding proteins, i.e. OppA proteins, that interact with the integral membrane components of the transporter, overview; Borreliella burgdorferi [Medrano 2007]
- x * 32800, deduced from gene sequence, membrane component of permease system; Xanthomonas axonopodis [Moutran 2004]
- x * 36000, SDS-PAGE; Moraxella catarrhalis [Jones 2014]
- x * 36300, calculated from amino acid sequence; Moraxella catarrhalis [Jones 2014]
- x * 36300, deduced from gene sequence, membrane components of permease system; Xanthomonas axonopodis [Moutran 2004]
- x * 58000, mature enzyme, SDS-PAGE; Ligilactobacillus salivarius [Wang 2015]
- x * 59000, Opp-3, SDS-PAGE; Staphylococcus aureus [Hiron 2007]
- x * 59900, OppA1, x * 60700, OppA2, x * 62400, OppA3, x * 60800, OppA4, x * 61000, OppA5; Borreliella burgdorferi [Wang 2004]
- x * 59900, deduced from gene sequence, peptide binding domain of permease; Xanthomonas axonopodis [Moutran 2004]
- x * 60000, recombinant selenium-labeled, detagged soluble AppA, SDS-PAGE; Bacillus subtilis [Levdikov 2004]
- x * 61700, calculated from amino acid sequence; Ligilactobacillus salivarius [Wang 2015]
- monomer (1 * 71000, SDS-PAGE); Thermotoga maritima [Yoon 2016]
- monomer (1 * 73000, calculated from amino acid sequence); Thermotoga maritima [Yoon 2016]
- More OppA is the peptide-binding component; Borreliella burgdorferi [Bono 1998]
- oligomer (molecular dynamics simulations, with the protein maintaing the overall open structure and shape, and structure modelling); Lactococcus lactis [Berntsson 2009]

Molecular weight:
- 32800 Da (x * 32800, deduced from gene sequence, membrane component of permease system); Xanthomonas axonopodis [Moutran 2004]
- 36000 Da (x * 36000, SDS-PAGE); Moraxella catarrhalis [Jones 2014]
- 36300 Da (x * 36300, calculated from amino acid sequence); Moraxella catarrhalis [Jones 2014]
- 36300 Da (x * 36300, deduced from gene sequence, membrane components of permease system); Xanthomonas axonopodis [Moutran 2004]
- 58000 Da (x * 58000, mature enzyme, SDS-PAGE); Ligilactobacillus salivarius [Wang 2015]
- 59000 Da (x * 59000, Opp-3, SDS-PAGE); Staphylococcus aureus [Hiron 2007]
- 59900 Da (x * 59900, OppA1, x * 60700, OppA2, x * 62400, OppA3, x * 60800, OppA4, x * 61000, OppA5); Borreliella burgdorferi [Wang 2004]
- 59900 Da (x * 59900, deduced from gene sequence, peptide binding domain of permease); Xanthomonas axonopodis [Moutran 2004]
- 60000 Da (x * 60000, recombinant selenium-labeled, detagged soluble AppA, SDS-PAGE); Bacillus subtilis [Levdikov 2004]
- 60700 Da (x * 59900, OppA1, x * 60700, OppA2, x * 62400, OppA3, x * 60800, OppA4, x * 61000, OppA5); Borreliella burgdorferi [Wang 2004]
- 60800 Da (x * 59900, OppA1, x * 60700, OppA2, x * 62400, OppA3, x * 60800, OppA4, x * 61000, OppA5); Borreliella burgdorferi [Wang 2004]
- 61000 Da (x * 59900, OppA1, x * 60700, OppA2, x * 62400, OppA3, x * 60800, OppA4, x * 61000, OppA5); Borreliella burgdorferi [Wang 2004]
- 61700 Da (x * 61700, calculated from amino acid sequence); Ligilactobacillus salivarius [Wang 2015]
- 62400 Da (x * 59900, OppA1, x * 60700, OppA2, x * 62400, OppA3, x * 60800, OppA4, x * 61000, OppA5); Borreliella burgdorferi [Wang 2004]
- 73 Da (gel filtration); Thermotoga maritima [Yoon 2016]

pH optimum:
- PepT1 activity is pH-dependent and shows an increase in apparent substrate affinity at acidic pH; Dicentrarchus labrax [Sangaletti 2009]
- 5 (assay at); Arabidopsis thaliana [Pike 2009]
- 5.5 (or lower, substrate binding proteins OppA2, OppA3); Borreliella burgdorferi [Wang 2004]

pH range:
- 5.5-7.5 (substrate binding protein OppA1); Borreliella burgdorferi [Wang 2004]
- 6-8 (pH-dependent activity, kinetics, overview); Dicentrarchus labrax [Sangaletti 2009]

Temperature optimum:
- 37 °C (biofilm assay at); Vibrio fluvialis [Lee 2004]

pI:
- 4.6-4.7 (isoelectric focusing, OppA3); Borreliella burgdorferi [Wang 2004]
- 5.5 (isoelectric focusing, OppA5); Borreliella burgdorferi [Wang 2004]
- 6 (isoelectric focusing, OppA1); Borreliella burgdorferi [Wang 2004]
- 6 (isoelectric focusing, OppA2); Borreliella burgdorferi [Wang 2004]
- 6 (isoelectric focusing, OppA4); Borreliella burgdorferi [Wang 2004]

Thermal stability:
- 50.6 °C (purified recombinant enzyme displays a melting temperature of 50.6°C); Moraxella catarrhalis [Jones 2014]

Crystal structure:
- OppA in the open-and closed-liganded conformation, complexed with bradykinin, the nonapeptide RPPGFSPFR, hanging drop vapour diffusion method, 0.001 ml of protein solution are mixed with 10 mg/ml ligand-free OppA, 9 mM Na-MES, pH 6.0, 9 mM NaCl and 1 mM peptide, is mixed with 0.001 ml of reservoir solution containing 0.2 M NaCl, 0.1 M Na-HEPES, pH 7.0, and 20% PEG 6000, 12 weeks at room temperature, X-ray diffraction structure determination and analysis at 1.3 and 2.5 A resolution, respectively; Lactococcus lactis [Berntsson 2009]
- purified soluble form of AppA in complex with a nonapeptide, hanging drop vapour diffusion method, unlabeled enzyme from 12-14% PEG 8000, 0.1-0.2 M zinc acetate, 0.1 M MES, pH 6.5, or Tris-HCl, pH 7.5, selenium-labeled enzyme from 16-18% PEG 8000, 0.1 M zinc acetate, and 0.1 M MES, pH 6.5, or Tris-HCl, pH 7.5, cryoprotection by 25% v/v glycerol, X-ray diffraction structure determination and analysis at 2.3-1.6 A resolution, selenium-based anomalous scattering and molecular replacement methods; Bacillus subtilis [Levdikov 2004]
- sitting drop vapor diffusion method, using 100 mM HEPES pH 7.5, 1.0 M trisodium citrate; Thermotoga maritima [Yoon 2016]

Cloning:
- cloning and gene organization of the bldK locus, overview; Streptomyces coelicolor, Streptomyces griseus [Akanuma 2011]
- cloning in Escherichia coli JM109, PepT1 translation in Xenopus oocytes; Dicentrarchus labrax [Sangaletti 2009]
- DNA and amino acid sequence determination and analysis, phylogenetic analysis, overexpression using the pAN701 plasmid; Colletotrichum aeschynomenes [BRENDA reference 711605]
- expressed in Escherichia coli BL21(DE3) cells; Moraxella catarrhalis, Thermotoga maritima [Jones 2014, Yoon 2016]
- expressed in Lactococcus lactis strain NZ9000; Ligilactobacillus salivarius [Wang 2015]
- expressed in lung, liver and spleen of mice; Mycobacterium avium [Danelishvili 2014]
- expression of Arabidopsis thaliana AtOPT6 in oocytes by swapping the 5'-untranslated region of AtOPT6 with the 5'-UTR of ScOPT1 from Saccharomyces cerevisiae; Saccharomyces cerevisiae [Pike 2009]
- expression of C-terminal His6-tagged OppA, OppA I602C, and OppBCDF His6-tag on C-terminus of OppC in Lactococcus lactis; Lactococcus lactis [Doeven 2008]
- four opp operons, opp-1, opp-2, opp-3, and opp-4, plus an opp-5A gene encoding a putative peptide-binding protein, DNA and amino acid sequence determination and analysis, opp-1, opp-2, opp-3, and opp-4 operons are polycistronic and opp-5A is monocistronic, transcriptional profiles and sequence comparison. Gene opp-3, which encodes proteins most similar to known peptide transport proteins, displays the highest expression level, overview; Staphylococcus aureus [Hiron 2007]
- gene appA, expression of soluble form of AppA fused to maltose-binding protein in Escherichia coli strain B834 periplasm; Bacillus subtilis [Levdikov 2004]
- gene oppA, DNA and amino acid sequence determination and analysis, expression of the wild-type enzyme in Escherichia coli strain BL21(DE3); Vibrio furnissii [Wu 2007]
- gene oppA, DNA and amino acid sequence determination and anaylsis, expression of N-terminally His-tagged enzyme in Escherichia coli strain BL21(DE3) as mainly insoluble protein; Xanthomonas axonopodis [Balan 2008]
- library construction and subcloning in Escherichia coli strains XL-1 Blue and SM10, opp gene cluster encoding five isozymes OppA, OppB, OppC, OppD, and OppF, DNA and amino acid sequence determination and analysis; Vibrio fluvialis [Lee 2004]
- library construction and subcloning in Escherichia coli strains XL-1 Blue and SM10, opp gene cluster encoding five isozymes OppA, OppB, OppC, OppD, and OppF, DNA and amino acid sequence determination and analysis, expression in Vibrio fluvialis and Escherichia coli; Vibrio fluvialis [Lee 2004]
- operon of genes oppA1, oppA2, oppB, oppC, oppD, oppF; Xenorhabdus nematophila [Orchard 2004]
- opp, genome-wide transcriptional profiling; Mycobacterium tuberculosis [Flores-Valdez 2009]
- optimization of AtOPT6 expression in oocytes by swapping the 5'-untranslated region of AtOPT6 with the 5'-UTR of ScOPT1 from Saccharomyces cerevisiae; Arabidopsis thaliana [Pike 2009]
- PepT1 expression as sense and antisense construct; Gadus morhua [Amberg 2008]
- the expression of the OppA proteins is individually regulated, alternative sigma factors, RpoS and RpoN, regulate the expression of oppA5 but not that of other oppA genes, while BosR/Fur homologue interacts with the oppA4 promoter and another candidate transcription factor, EbfC, interacts with the oppA5 promoter, overview; Borreliella burgdorferi [Medrano 2007]
- the two genes oppA1 and oppA2 encoding oligopeptide permeases are located in the clavulinic acid cluster, DNA and amino acid sequence determination and analysis; Streptomyces clavuligerus [Lorenzana 2004]

Purification:
- OppA without lipid anchor is produced in the cytoplasm of Lactobacillus lactis where endogenous peptides are available for binding. These peptides bind so tightly that they remain associated with the protein throughout the purification, they can be removed from the protein only by guanidium chloride treatment generating ligand-free OppA; Lactococcus lactis [Berntsson 2009]
- recombinant His-tagged wild-type and mutant enzymes from Lactococcus lactis by nickel affinity chromatography; Lactococcus lactis [Doeven 2008]
- recombinant refolded and soluble His-tagged OppA from Escherichia coli strain BL21(DE3) by nickel affinity chromatography; Xanthomonas axonopodis [Balan 2008]
- recombinant selenium-labeled maltose-binding fusion protein by amylose affinity chromatography, cleavage of the fusion protein by factor Xa, further purification by ion exchange chromatography and gel filtration, to homogeneity; Bacillus subtilis [Levdikov 2004]
- Sepharose column chromatography, and Superdex 200 gel filtration; Thermotoga maritima [Yoon 2016]
- TALON metal affinity resin column chromatography; Moraxella catarrhalis [Jones 2014]

Renaturation:
- OppA and OppBCDF are reconstituted into giant unilamellar vesicles, overview; Lactococcus lactis [Doeven 2008]
- solubilization and refolding of recombinant insoluble His-tagged OppA expressed in Escherichia coli strain BL21(DE3) by dilution with 100fold volumes of refolding buffer, PBS, pH 7.4, containing 1 M urea, 10% glycerol, 0.005% Tween 20, 0.5 mM PMSF and 5 mM DTT, and maintainance under vigorous agitation at 4°C for 8 h; Xanthomonas axonopodis [Balan 2008]

Names used:
- AppA, OppA, and Dpp belong to the ATP-binding casette family, the ABC-type ATPases; Bacillus subtilis [Levdikov 2004]
- Opp enzymes belong to the ATP-binding casette family, the ABC-type ATPases; Streptococcus sp. [Wang 2005]
- Opt2 is a member of the oligopeptide transporter family; Saccharomyces cerevisiae [Aouida 2009]
- peptide transport systems involved in the signaling pathways belong to the superfamily of ATP-binding cassette, ABC, transporters composed of five protein subunits; Streptococcus thermophilus [Gardan 2009]
- the enzyme belongs to the oligopeptide transporters of the OPT family; Colletotrichum aeschynomenes [BRENDA reference 711605]
- AppA; Bacillus subtilis [Levdikov 2004]
- AtOPT6; Arabidopsis thaliana [Pike 2009]
- BldK transporter; Streptomyces coelicolor, Streptomyces griseus [Akanuma 2011]
- CgOpt1; Colletotrichum aeschynomenes [BRENDA reference 711605]
- ecto-ATPase; Mycoplasma hominis [Hopfe 2008]
- glutathione transporter; Saccharomyces cerevisiae [Pike 2009]
- Hly-OppA; Vibrio furnissii [Wu 2007]
- McjD; Escherichia coli [Choudhury 2014]
- Medtr3g063490; Medicago truncatula [Castro-Rodriguez 2021]
- membrane-associated oligopeptide permease; Xanthomonas axonopodis [Balan 2008]
- oligogopeptide permease; Escherichia coli K-12 [Nakamatsu 2007]
- oligogopeptide permease protein A; Escherichia coli K-12 [Nakamatsu 2007]
- oligopeptide ABC transporter; Lactococcus lactis, Streptomyces coelicolor, Streptomyces griseus, Thermotoga maritima [Doeven 2008, Akanuma 2011, Yoon 2016]
- oligopeptide permease; Vibrio fluvialis, Streptococcus sp., Streptomyces clavuligerus, Bacillus subtilis, Mycoplasma hominis, Borreliella burgdorferi, Vibrio furnissii, Staphylococcus aureus, Mycobacterium tuberculosis [Lee 2004, Wang 2005, Lorenzana 2004, Levdikov 2004, Hopfe 2008, Medrano 2007, Wu 2007, Borezee-Durant 2009, Flores-Valdez 2009, Ding 2012]
- oligopeptide permease A; Borreliella burgdorferi [Medrano 2007]
- oligopeptide permease transporter; Staphylococcus aureus [Hiron 2007]
- oligopeptide transporter; Lactococcus lactis, Gadus morhua, Saccharomyces cerevisiae, Colletotrichum aeschynomenes, Arabidopsis thaliana, Mycobacterium avium, Borreliella burgdorferi [Doeven 2008, Amberg 2008, Aouida 2009, BRENDA reference 711605, Pike 2009, Danelishvili 2014, Groshong 2017]
- oligopeptide transporter 1; Dicentrarchus labrax [Sangaletti 2009]
- oligopeptide transporter substrate-binding protein; Ligilactobacillus salivarius [Wang 2015]
- oligopeptide-binding protein; Bacillus subtilis, Xanthomonas axonopodis, Thermotoga maritima [Levdikov 2004, Balan 2008, Yoon 2016]
- oligopeptide-binding protein A; Lactococcus lactis [Berntsson 2009]
- Opp; Salmonella enterica subsp. enterica serovar Typhimurium, Vibrio fluvialis, Lactococcus lactis, Escherichia coli K-12, Xanthomonas axonopodis, Borreliella burgdorferi, Mycobacterium tuberculosis [Gallagher 1989, Hiles 1987, Lee 2004, Doeven 2008, Nakamatsu 2007, Balan 2008, Medrano 2007, Flores-Valdez 2009]
- Opp (the Opp system consists of five oligopeptide-binding proteins (OppA1 to OppA5), two heterodimeric cytoplasmic membrane permeases (OppB1C1 and OppB2C2), and a nucleotide-binding domain heterodimer (OppDF) that drives transport by hydrolyzing ATP); Borreliella burgdorferi [Groshong 2017]
- Opp transporter; Staphylococcus aureus [Hiron 2007]
- Opp1; Staphylococcus aureus [Ding 2012]
- Opp3; Staphylococcus aureus [Borezee-Durant 2009]
- OppA; Streptomyces clavuligerus, Bacillus subtilis, Escherichia coli K-12, Xanthomonas axonopodis, Borreliella burgdorferi, Lactococcus lactis, Thermotoga maritima [Lorenzana 2004, Levdikov 2004, Nakamatsu 2007, Balan 2008, Medrano 2007, Berntsson 2009, Yoon 2016]
- OppA (the surface-localised substrate-binding domain OppA of the oligopeptide permease); Mycoplasma hominis [Hopfe 2008]
- OppF; Moraxella catarrhalis [Jones 2014]
- OPT; Colletotrichum aeschynomenes [BRENDA reference 711605]
- Opt2; Saccharomyces cerevisiae [Aouida 2009]
- OPT6; Arabidopsis thaliana [Pike 2009]
- PepT1; Gadus morhua [Amberg 2008]
- PepT1 (belongs tot he SLC15 family); Dicentrarchus labrax [Sangaletti 2009]
- ScOPT1; Saccharomyces cerevisiae [Pike 2009]
- transport receptor; Lactococcus lactis [Berntsson 2009]
- yellow stripe-like; Medicago truncatula [Castro-Rodriguez 2021]
- YSL7; Medicago truncatula [Castro-Rodriguez 2021]

References:
[Gallagher 1989] Gallagher, M.P.; Pearce, S.R.; Higgins, C.F. Identification and localization of the membrane-associated, ATP-binding subunit of the oligopeptide permease of Salmonella typhimurium (1989), Eur. J. Biochem., 180, 133-141.
[Hiles 1987] Hiles, I.D.; Gallagher, M.P.; Jamieson, D.J.; Higgins, C.F. Molecular characterization of the oligopeptide permease of Salmonella typhimurium (1987), J. Mol. Biol., 195, 125-142.
[Pearce 1992] Pearce, S.R.; Mimmack, M.L.; Gallagher, M.P.; Gileadi, U.; Hyde, S.C.; Higgins, C.F. Membrane topology of the integral membrane components, OppB and OppC, of the oligopeptide permease of Salmonella typhimurium (1992), Mol. Microbiol., 6, 47-57.
[Bono 1998] Bono, J.L.; Tilly, K.; Stevenson, B.; Hogan, D.; Rosa, P. Oligopeptide permease in Borrelia burgdorferi: putative peptide-binding components encoded by both chromosomal and plasmid loci (1998), Microbiology, 144, 1033-1044.
[Orchard 2004] Orchard, S.S.; Goodrich-Blair, H. Identification and functional characterization of a Xenorhabdus nematophila oligopeptide permease (2004), Appl. Environ. Microbiol., 70, 5621-5627.
[Moutran 2004] Moutran, A.; Quaggio, R.B.; Balan, A.; Ferreira, L.C.; Ferreira Rde, C. The oligopeptide permease (Opp) of the plant pathogen Xanthomonas axonopodis pv. citri (2004), Curr. Microbiol., 48, 354-359.
[Solomon 2003] Solomon, J.; Su, L.; Shyn, S.; Grossman, A.D. Isolation and characterization of mutants of the Bacillus subtilis oligopeptide permease with altered specificity of oligopeptide transport (2003), J. Bacteriol., 185, 6425-6433.
[Hopfe 2004] Hopfe, M.; Henrich, B. OppA, the substrate-binding subunit of the oligopeptide permease, is the major Ecto-ATPase of Mycoplasma hominis (2004), J. Bacteriol., 186, 1021-1928.
[Wang 2004] Wang, X.G.; Kidder, J.M.; Scagliotti, J.P.; Klempner, M.S.; Noring, R.; Hu, L.T. Analysis of differences in the functional properties of the substrate binding proteins of the Borrelia burgdorferi oligopeptide permease (Opp) operon (2004), J. Bacteriol., 186, 51-60.
[Gominet 2001] Gominet, M.; Slamti, L.; Gilois, N.; Rose, M.; Lereclus, D. Oligopeptide permease is required for expression of the Bacillus thuringiensis plcR regulon and for virulence (2001), Mol. Microbiol., 40, 963-975.
[Lee 2004] Lee, E.; Ahn, S.; Park, J.; Lee, J.; Ahn, S.; Kong, I. Identification of oligopeptide permease (opp) gene cluster in Vibrio fluvialis and characterization of biofilm production by oppA knockout mutation (2004), FEMS Microbiol. Lett., 240, 21-30.
[Wang 2005] Wang, C.; Lin, C.; Luo, Y.; Tsai, P.; Lin, Y.; Lin, M.T.; Chuang, W.; Liu, C.; Wu, J. Effects of oligopeptide permease in group A streptococcal infection (2005), Infect. Immun., 73, 2881-2890.
[Lorenzana 2004] Lorenzana, L.M.; Perez-Redondo, R.; Santamarta, I.; Martin, J.F.; Liras, P. Two oligopeptide-permease-encoding genes in the clavulanic acid cluster of Streptomyces clavuligerus are essential for production of the beta-lactamase inhibitor (2004), J. Bacteriol., 186, 3431-3438.
[Levdikov 2004] Levdikov, V.M.; Blagova, E.V.; Brannigan, J.A.; Wright, L.; Vagin, A.A.; Wilkinson, A.J. The structure of the oligopeptide-binding protein, AppA, from Bacillus subtilis in complex with a nonapeptide (2004), J. Mol. Biol., 345, 879-892.
[Doeven 2008] Doeven, M.K.; van den Bogaart, G.; Krasnikov, V.; Poolman, B. Probing receptor-translocator interactions in the oligopeptide ABC transporter by fluorescence correlation spectroscopy (2008), Biophys. J., 94, 3956-3965.
[Hopfe 2008] Hopfe, M.; Henrich, B. OppA, the ecto-ATPase of Mycoplasma hominis induces ATP release and cell death in HeLa cells (2008), BMC Microbiol., 8, 55.
[Nakamatsu 2007] Nakamatsu, E.H.; Fujihira, E.; Ferreira, R.C.; Balan, A.; Costa, S.O.; Ferreira, L.C. Oligopeptide uptake and aminoglycoside resistance in Escherichia coli K12 (2007), FEMS Microbiol. Lett., 269, 229-233.
[Balan 2008] Balan, A.; Ferreira, R.C.; Ferreira, L.C. Production of the refolded oligopeptide-binding protein (OppA) encoded by the citrus pathogen Xanthomonas axonopodis pv. Citri (2008), Genet. Mol. Res., 7, 117-126.
[Medrano 2007] Medrano, M.S.; Ding, Y.; Wang, X.G.; Lu, P.; Coburn, J.; Hu, L.T. Regulators of expression of the oligopeptide permease A proteins of Borrelia burgdorferi (2007), J. Bacteriol., 189, 2653-2659.
[Hiron 2007] Hiron, A.; Borezee-Durant, E.; Piard, J.C.; Juillard, V. Only one of four oligopeptide transport systems mediates nitrogen nutrition in Staphylococcus aureus (2007), J. Bacteriol., 189, 5119-5129.
[Wu 2007] Wu, T.K.; Wang, Y.K.; Chen, Y.C.; Feng, J.M.; Liu, Y.H.; Wang, T.Y. Identification of a Vibrio furnissii oligopeptide permease and characterization of its in vitro hemolytic activity (2007), J. Bacteriol., 189, 8215-8223.
[Borezee-Durant 2009] Borezee-Durant, E.; Hiron, A.; Piard, J.C.; Juillard, V. Dual role of the oligopeptide permease Opp3 during growth of Staphylococcus aureus in milk (2009), Appl. Environ. Microbiol., 75, 3355-3357.
[Amberg 2008] Amberg, J.J.; Myr, C.; Kamisaka, Y.; Jordal, A.E.; Rust, M.B.; Hardy, R.W.; Koedijk, R.; Ronnestad, I. Expression of the oligopeptide transporter, PepT1, in larval Atlantic cod (Gadus morhua) (2008), Comp. Biochem. Physiol. B, 150, 177-182.
[Berntsson 2009] Berntsson, R.P.; Doeven, M.K.; Fusetti, F.; Duurkens, R.H.; Sengupta, D.; Marrink, S.J.; Thunnissen, A.M.; Poolman, B.; Slotboom, D.J. The structural basis for peptide selection by the transport receptor OppA (2009), EMBO J., 28, 1332-1340.
[Gardan 2009] Gardan, R.; Besset, C.; Guillot, A.; Gitton, C.; Monnet, V. The oligopeptide transport system is essential for the development of natural competence in Streptococcus thermophilus strain LMD-9 (2009), J. Bacteriol., 191, 4647-4655.
[Aouida 2009] Aouida, M.; Khodami-Pour, A.; Ramotar, D. Novel role for the Saccharomyces cerevisiae oligopeptide transporter Opt2 in drug detoxification (2009), Biochem. Cell Biol., 87, 653-661.
[BRENDA reference 711605] BRENDA reference 711605 
[Flores-Valdez 2009] Flores-Valdez, M.A.; Morris, R.P.; Laval, F.; Daffe, M.; Schoolnik, G.K. Mycobacterium tuberculosis modulates its cell surface via an oligopeptide permease (Opp) transport system (2009), FASEB J., 23, 4091-4104.
[Sangaletti 2009] Sangaletti, R.; Terova, G.; Peres, A.; Bossi, E.; Cora, S.; Saroglia, M. Functional expression of the oligopeptide transporter PepT1 from the sea bass (Dicentrarchus labrax) (2009), Pflugers Arch., 459, 47-54.
[Pike 2009] Pike, S.; Patel, A.; Stacey, G.; Gassmann, W. Arabidopsis OPT6 is an oligopeptide transporter with exceptionally broad substrate specificity (2009), Plant Cell Physiol., 50, 1923-1932.
[Akanuma 2011] Akanuma, G.; Ueki, M.; Ishizuka, M.; Ohnishi, Y.; Horinouchi, S. Control of aerial mycelium formation by the BldK oligopeptide ABC transporter in Streptomyces griseus (2011), FEMS Microbiol. Lett., 315, 54-62.
[Jones 2014] Jones, M.M.; Johnson, A.; Koszelak-Rosenblum, M.; Kirkham, C.; Brauer, A.L.; Malkowski, M.G.; Murphy, T.F. Role of the oligopeptide permease ABC transporter of Moraxella catarrhalis in nutrient acquisition and persistence in the respiratory tract (2014), Infect. Immun., 82, 4758-4766.
[Ding 2012] Ding, Y.; Fu, Y.; Lee, J.C.; Hooper, D.C. Staphylococcus aureus NorD, a putative efflux pump coregulated with the Opp1 oligopeptide permease, contributes selectively to fitness in vivo (2012), J. Bacteriol., 194, 6586-6593.
[Wang 2015] Wang, G.; Li, D.; Ma, X.; An, H.; Zhai, Z.; Ren, F.; Hao, Y. Functional role of oppA encoding an oligopeptide-binding protein from Lactobacillus salivarius Ren in bile tolerance (2015), J. Ind. Microbiol. Biotechnol., 42, 1167-1174.
[Danelishvili 2014] Danelishvili, L.; Stang, B.; Bermudez, L.E. Identification of Mycobacterium avium genes expressed during invivo infection and the role of the oligopeptide transporter OppA in virulence (2014), Microb. Pathog., 76, 67-76.
[Choudhury 2014] Choudhury, H.G.; Tong, Z.; Mathavan, I.; Li, Y.; Iwata, S.; Zirah, S.; Rebuffat, S.; van Veen, H.W.; Beis, K. Structure of an antibacterial peptide ATP-binding cassette transporter in a novel outward occluded state (2014), Proc. Natl. Acad. Sci. USA, 111, 9145-9150.
[Yoon 2016] Yoon, H.J.; Kim, H.J.; Mikami, B.; Yu, Y.G.; Lee, H.H. Crystal structure of a putative oligopeptide-binding periplasmic protein from a hyperthermophile (2016), Extremophiles, 20, 723-731 .
[Groshong 2017] Groshong, A.M.; Dey, A.; Bezsonova, I.; Caimano, M.J.; Radolf, J.D. Peptide uptake is essential for Borrelia burgdorferi viability and involves structural and regulatory complexity of its oligopeptide transporter (2017), mBio, 8, e02047-17 .
[Castro-Rodriguez 2021] Castro-Rodriguez, R.; Escudero, V.; Reguera, M.; Gil-Dixadez, P.; Quintana, J.; Prieto, R.; Kumar, R.; Brear, E.; Grillet, L.; Wen, J.; Mysore, K.; Walker, E.; Smith, P.; Imperial, J.; Gonzalez-Guerrero, M. Medicago truncatula Yellow Stripe-Like7 encodes a peptide transporter participating in symbiotic nitrogen fixation (2021), Plant Cell Environ., 44, 1908-1920.